Causal activity model. Organism: Mus musculus.

1. activity of Hand2os1 [mutant phenotype: PMID 27783597]
   part of: positive regulation of gene expression (input Hand2) [PMID 27783597]
   is causally upstream of or within, positive effect (+) cardiac right ventricle morphogenesis [mutant phenotype: PMID 27783597]
2. activity of Hand2os1 [mutant phenotype: PMID 27783597]
   is causally upstream of or within step 3 (transcription elongation by RNA polymerase II) [mutant phenotype: PMID 27783597]
3. transcription elongation by RNA polymerase II
   input: Hand2 [PMID 27783597]
4. sequence-specific DNA binding, enabled by Gata4 [direct assay: PMID 27783597]
   part of: positive regulation of gene expression (input Hand2) [PMID 27783597]
5. DNA-binding transcription factor activity, enabled by Hand2 [author statement supported by traceable reference: PMID 27783597]
   part of: cardiac muscle cell differentiation (part of cardiac right ventricle morphogenesis) [PMID 27783597]
Other statements:
- Hand2os1 (active in chromatin) [direct assay: PMID 27783597]
- Hand2os1 (active in nucleoplasm) [direct assay: PMID 27783597]
- Hand2os1 (located in cytoplasm) [direct assay: PMID 27783597]

Gene products: Gata4, Hand2, Hand2os1

Model: Hand2os1 PMID:27783597